Pathway figure: Determinants regulating Toxoplasma gondii bradyzoite development
Paper: The determinants regulating Toxoplasma gondii bradyzoite development. Ming Pan, et al. Front Microbiol. 2022;13:1027073. PMC9691885, F2
Possible Homo sapiens genes, matched automatically to the figure's text: IFNG, MICE, CD4, HDAC3

Caption: The determinants regulating bradyzoite development and reactivation. After T. gondii infection, host microenvironment adjustments (immune response and metabolite supply) are associated with tachyzoite-bradyzoite interconversion. The IL-12/IFN-γ pathway is an effective strategy primarily used to control T. gondii infection in immunocompetent hosts. Despite this, some tachyzoites escape immune destruction and differentiate into bradyzoites. In chronically infected mice (weeks postinfection >7) or T. gondii-infected AIDS patients, the host CD4+ T cell impairment that is regulated by Blimp-1 enhances PD-1/PDL-1-mediated CD8+ T cell exhaustion, resulting in bradyzoite reactivation. The host metabolites also directly impact T. gondii differentiation under nutrient-deprived conditions (deprivation of arginine, pyrimidine, etc.) or nutrient-replete conditions (exogenous addition of adenosine and lactate). In addition, T. gondii relies on various strategies to optimize its persistence, including the transcriptional activation or repression by TgAP2 factors and other effectors (PKAc3, PI1, etc.), the translational control via TgIF2K-A/TgIF2K-B-dependent eIF2α phosphorylation, GCN5a-mediated post-translational modifications (PTMs), and the biogenesis of the cyst wall and cyst matrix. Moreover, the development of 2D tissue culture systems with human myotubes and primary brain cells promote cyst maturation, and emerging 3D system with human brain organoids can present the natural cellular structure of T. gondii life cycle stages. These new in vitro models help elucidate the mechanisms of T. gondii stage conversion. The left side of the dotted line represents the determinants regulating bradyzoite differentiation. On the other hand, the factors contributing to bradyzoite reactivation are documented.
